One subsystem of Koduru2022 - Lactobacillus plantarum ATCC8014 (BioModels MODEL2210190006), a genome-scale metabolic model of Lactiplantibacillus plantarum: 21 reactions and 29 genes.

1. alcohol dehydrogenase (ethanol: NAD), EC 1.1.1.1
   Ethanol + NAD+ <-> Acetaldehyde + H+ + NADH  (cytoplasm)
   Genes: COBRAProtein9 or COBRAProtein22 or COBRAProtein11

2. acetaldehyde dehydrogenase (acetylating), EC 1.2.1.10
   Acetaldehyde + CoA + NAD+ <-> Acetyl-CoA + H+ + NADH  (cytoplasm)
   Genes: COBRAProtein22 or COBRAProtein21

3. pyruvate dehydrogenase (dihydrolipoamide) reversible, EC 2.3.1.12
   S-Acetyldihydrolipoamide + CoA <-> Acetyl-CoA + Dihydrolipoamide  (cytoplasm)
   Genes: COBRAProtein42

4. Formate C-acetyltransferase, EC 2.3.1.54
   CoA + Pyruvate <-> Acetyl-CoA + Formate  (cytoplasm)
   Genes: (COBRAProtein531 and COBRAProtein530) or (COBRAProtein528 and COBRAProtein529)

5. phosphotransacetylase, EC 2.3.1.8
   Acetyl-CoA + Phosphate <-> Acetyl phosphate + CoA  (cytoplasm)
   Genes: COBRAProtein617

6. acylphosphatase, EC 3.6.1.7
   Acetyl phosphate + H2O -> Acetate + H+ + Phosphate  (cytoplasm)
   Genes: COBRAProtein50

7. Pyruvate dehydrogenase (dihydrolipoamide dehydrogenase) reversible, EC 1.8.1.4
   Dihydrolipoamide + NAD+ <-> H+ + Lipoamide + NADH  (cytoplasm)
   Genes: COBRAProtein41

8. pyruvate dehydrogenase (acetyl-transferring), EC 1.2.4.1
   H+ + Lipoamide + Pyruvate -> S-Acetyldihydrolipoamide + CO2  (cytoplasm)
   Genes: COBRAProtein43

9. aldehyde dehydrogenase (acetaldehyde, NAD), EC 1.2.1.3
   Acetaldehyde + H2O + NAD+ -> Acetate + 2 H+ + NADH  (cytoplasm)
   Genes: COBRAProtein21

10. lactate racemase, EC 5.1.2.1
   L-Lactate <-> D-Lactate  (cytoplasm)

11. D-lactate dehydrogenase, EC 1.1.1.28
   D-Lactate + NAD+ <-> H+ + NADH + Pyruvate  (cytoplasm)
   Genes: COBRAProtein417

12. L-lactate dehydrogenase, EC 1.1.1.27
   L-Lactate + NAD+ <-> H+ + NADH + Pyruvate  (cytoplasm)
   Genes: COBRAProtein420 or COBRAProtein418 or COBRAProtein419 or COBRAProtein421

13. pyruvate carboxylase, EC 6.4.1.1
   ATP + Bicarbonate + Pyruvate -> ADP + H+ + Oxaloacetate + Phosphate  (cytoplasm)
   Genes: COBRAProtein526

14. oxaloacetate decarboxylase, EC 4.1.1.3
   H+ + Oxaloacetate -> CO2 + Pyruvate  (cytoplasm)
   Genes: COBRAProtein431

15. phosphoenolpyruvate synthase, EC 2.7.9.2
   ATP + H2O + Pyruvate -> AMP + 2 H+ + Phosphoenolpyruvate + Phosphate  (cytoplasm)
   Genes: COBRAProtein594

16. pyruvate oxidase, EC 1.2.3.3
   H+ + O2 + Phosphate + Pyruvate -> Acetyl phosphate + CO2 + Hydrogen peroxide  (cytoplasm)
   Genes: COBRAProtein628 or COBRAProtein629 or COBRAProtein627 or COBRAProtein626

17. pyruvate dehydrogenase, EC 1.2.1, 1.2.1.51, 1.2.4.1
   CoA + NAD+ + Pyruvate -> Acetyl-CoA + CO2 + NADH  (cytoplasm)
   Genes: COBRAProtein822 and COBRAProtein43 and COBRAProtein42 and COBRAProtein41

18. phosphoenolpyruvate carboxykinase, EC 4.1.1.49
   ATP + Oxaloacetate -> ADP + CO2 + Phosphoenolpyruvate  (cytoplasm)
   Genes: COBRAProtein590

19. D-lactate oxidase, EC 1.13.12.4
   D-Lactate + O2 -> Hydrogen peroxide + Pyruvate  (cytoplasm)
   Genes: COBRAProtein423

20. L-lactate oxidase, EC 1.13.12.4
   L-Lactate + O2 -> Hydrogen peroxide + Pyruvate  (cytoplasm)
   Genes: COBRAProtein424

21. malic enzyme (NADP), EC 1.1.1.40
   L-Malate + NADP+ -> CO2 + NADPH + Pyruvate  (cytoplasm)
   Genes: COBRAProtein431

Genes: COBRAProtein22, COBRAProtein21, COBRAProtein50, COBRAProtein9, COBRAProtein11, COBRAProtein417, COBRAProtein420, COBRAProtein418, COBRAProtein419, COBRAProtein421, COBRAProtein423, COBRAProtein424, COBRAProtein431, COBRAProtein526, COBRAProtein43, COBRAProtein42, COBRAProtein41, COBRAProtein531, COBRAProtein530, COBRAProtein528, COBRAProtein529, COBRAProtein590, COBRAProtein594, COBRAProtein617, COBRAProtein628, COBRAProtein629, COBRAProtein627, COBRAProtein626, COBRAProtein822

Subsystem: Pyruvate metabolism